Iglon5 mouse PMID:38370417
GO-CAM causal activity model. Organism: Mus musculus.

Activities:
1. activity of Iglon5 [mutant phenotype: PMID 38370417]
   is causally upstream of or within behavior [mutant phenotype: PMID 38370417]

2. activity of Iglon5 [mutant phenotype: PMID 38370417]
   is causally upstream of or within motor behavior [mutant phenotype: PMID 38370417]

3. activity of Iglon5 [mutant phenotype: PMID 38370417]
   is causally upstream of or within neuromuscular process controlling balance [mutant phenotype: PMID 38370417]

Gene products: Iglon5